Enriched pathway model from hybrid network analysis
Metabolic dysregulation in vitamin E and carnitine shuttle energy mechanisms associate with human frailty. Nicholas J. W. Rattray, et al. Nat Commun. 2019;10:5027. PMC6831565, F4

Enriched pathway model from hybrid network analysis. Frailty metabolite subnetwork generated from the human metabolite network from within the mummichog-Cytoscape pipeline using 554 metabolite features with unique m/z values from the LCMS (+) analysis alongside the addition of 86 metabolites from GCMS analysis. This combined approach highlights 4 main metabolic areas that altered within the frailty metabotype, all of them identifying cyclic AMP as a potential hub-metabolite. Source data are provided as a Source Data file

Candidate Homo sapiens genes, from OCR of the figure and alias matching: MFAP1, CACNA1E, BHLHE23
